microRNA: bmo-miR-33-5p
Species: Bombyx mori
Database: miRTarBase
Content: experimentally tested microRNA to target interactions; genes are those of the organism named

Repressed targets with strong evidence (1):
- Fib-l (silk fibroin light chain): GUS reporter assay (site CUGUAAAUAAUGUAUA); PMID 18977439
